Candidate Homo sapiens genes, from OCR of the figure and alias matching: CTNNB1, GSK3B, APC, MTOR

Caption: The major pathways and interactions regulated by GSK3B: (A) Wnt/B-catenin pathway and (B)PI3K/Akt/mTor pathway. In the Wnt/B-catenin pathway, the binding of Wnt to LRP causes the GSK3B complex with other proteins to be inhibited. This same complex phosphorylates the LRP/Wnt/ligand complex. The inhibited GSK3B complex stabilizes this pathway and causes the accumulation of B-catenin outside of the plasma membrane. B-catenin then translocates into the nucleus and forms a complex with the TCF/LEF transcription factors, which reduces transcription and DNA binding. In the PI3K/Akt/mTor pathway, the binding of the growth factor to the receptor tyrosine kinase stimulates PI3K and PIP3 activity, which then stimulates Akt activity. This activation leads to the phosphorylation of GSK3B, which inactivates the protein. Once GSK3B is inhibited, the assembly of B-catenin is regulated for the Wnt signaling that is important to maintain synaptic signaling
Paper: Investigation of Potential Drug Targets for Cholesterol Regulation to Treat Alzheimer’s Disease. Marina Passero, et al. Int J Environ Res Public Health. 2023 Jul;20(13). PMC10341567, F3
Pathway figure: Major pathways and interactions regulated by GSK3B: (A) Wnt/B-catenin pathway and (B)PI3K/Akt/mTor pathway
